Pyridoxal 5'-phosphate biosynthesis in Korarchaeum cryptofilum (strain OPF8)

Class: Cofactor biosynthesis

Member: Pyridoxal 5'-phosphate synthase subunit PdxT, gene pdxT (Kcr_0775), UniProt B1L4Z3, EC 4.3.3.6, 3.5.1.2
  aldehydo-D-ribose 5-phosphate + D-glyceraldehyde 3-phosphate + L-glutamine = pyridoxal 5'-phosphate + L-glutamate + phosphate + 3 H2O + H(+) [RHEA:31507]
  L-glutamine + H2O = L-glutamate + NH4(+) [RHEA:15889]
  Function: Catalyzes the hydrolysis of glutamine to glutamate and ammonia as part of the biosynthesis of pyridoxal 5'-phosphate. The resulting ammonia molecule is channeled to the active site of PdxS.
  Evidence for the pathway: by sequence model
